Pathway: N(7)-methylguanine-tRNA biosynthesis
Organism: Neurospora crassa (strain ATCC 24698 / 74-OR23-1A / CBS 708.71 / DSM 1257 / FGSC 987)

Class: tRNA modification

Member: tRNA (guanine-N(7)-)-methyltransferase, gene trm8, UniProt Q7RZC1, EC 2.1.1.33
  guanosine(46) in tRNA + S-adenosyl-L-methionine = N(7)-methylguanosine(46) in tRNA + S-adenosyl-L-homocysteine [RHEA:42708]
  Location: Nucleus
  Function: Catalyzes the formation of N(7)-methylguanine at position 46 (m7G46) in tRNA.
  Evidence for the pathway: by sequence model
